Pathway figure: Purinergic signaling in the modulation of redox biology
Paper: Purinergic signaling in the modulation of redox biology. Luiz Eduardo Baggio Savio, et al. Redox Biol. 2021 Nov;47:102137. PMC8479832, F2
Automatic matches of the figure's words to Homo sapiens gene names (unchecked): CASP3, ADO, NLRP3, CASP1, CAT, IL1B
Automatic matches of the figure's words to Mus musculus gene names (unchecked): Casp3, Ado, Nlrp3, Casp1, Cat

Caption: P2 receptors signaling pathways in the modulation of redox status. Pathogens can release pathogen-associated molecular patterns), such as lipopolysaccharides (LPS), which can activate pattern recognition receptors (PRRs) (i.g, TLRs). This activation leads to the transcription of genes involved in NLRP3 inflammasome activation (NLRP3, pro-casp 1, and pro-IL1β) and ATP release. ATP in high concentrations activates the P2X7 receptor inducing ROS production via NADPH oxidase activation and peroxynitrite. ROS is responsible for activating the phosphatidylinositol-3 kinase (PI3K) pathway, ASK1, AKT, ERK1/2, and p38 MAPK. These mechanisms can induce apoptosis via caspase-3 activation and NLRP3 inflammasome assembly, leading to caspase-1 activation and pro-IL-1β processing. Low concentrations of ATP or UTP can activate the P2Y2 receptor inducing PLC activation and Ca+2 mobilization; these components activate NADPH oxidase, responsible for producing ROS in a mechanism dependent on RAGE expression. The ATP also activates the P2X4 receptor that promotes ROS production and potentiates the activity of the P2X7 receptor for activating NADPH oxidase. The P2X7 also induces GSH release, increasing intracellular ROS. P2Y1 receptor increases the expression of antioxidant genes and activity of SOD, CAT, and GSH via intracellular Ca+2 signals. The P2Y1 receptor also induces the phosphorylation of endothelial nitric oxide synthase (eNOS). The sensor Cys430 allows the P2X2 receptor to sense the cell redox state in front of ROS production. P2Y4 and P2Y6 receptors promote ROS production, while the activation of the P2Y11 and P2Y12 receptor activation can inhibit ROS generation. ROS inhibits CD39 and CD73 activities.
